RHEA:55624: an N(3)-methyl-2'-deoxycytidine in double-stranded DNA + H2O = 3-methylcytosine + a 2'-deoxyribose 5'-monophosphate in double-stranded DNA + H(+)

Left side:
- an N(3)-methyl-2'-deoxycytidine in double-stranded DNA: GENERIC:14237; reactive part 3-methyl dCMP residue (CHEBI:139075)
- H2O [water]: CHEBI:15377; formula H2O, charge 0; SMILES O
Right side:
- 3-methylcytosine: CHEBI:39992; formula C5H7N3O, charge 0; SMILES Cn1c(N)ccnc1=O
- a 2'-deoxyribose 5'-monophosphate in double-stranded DNA: GENERIC:14231; reactive part a 2'-deoxyribose 5'-monophosphate residue (CHEBI:139095)
- H(+) [hydron]: CHEBI:15378; formula H, charge 1; SMILES [H+]
Reaction SMILES (left to right): *O[C@H]1C[C@H](N2C=CC(N)=[N+](C)C2=O)O[C@@H]1COP(*)(=O)[O-].[H]O[H]>>CN1C(=O)N=CC=C1N.*O[C@H]1CC(O)O[C@@H]1COP(*)(=O)[O-].[H+]
Status: approved, chemically balanced.

Literature: PMID:17396151, PMID:29054852
